A KEGG ortholog group

Functional classification:
  KEGG Orthology (KO) > Brite Hierarchies > Protein families: genetic information processing > Transcription machinery
  KEGG Orthology (KO) > Brite Hierarchies > Protein families: genetic information processing > Chromosome and associated proteins
  Transcription machinery > Eukaryotic type > RNA polymerase II system > Coactivators > SAGA/TFTC/STAGA complex
  Chromosome and associated proteins > Eukaryotic type > Histone modification proteins > HAT complexes > SAGA complex
  Chromosome and associated proteins > Eukaryotic type > Histone modification proteins > HAT complexes > SLIK complex

The ortholog described above: transcriptional activator SPT7
KEGG ortholog K11359
Symbol: SPT7

Genes in model organisms:
  Saccharomyces cerevisiae (budding yeast): SPT7
  Schizosaccharomyces pombe (fission yeast): spt7

References:
  Wu PY and Winston F. Analysis of Spt7 function in the Saccharomyces cerevisiae SAGA coactivator complex. Mol Cell Biol 22:5367-79 (2002) PMID:12101232
  Grant PA et al. Expanded lysine acetylation specificity of Gcn5 in native complexes. J Biol Chem 274:5895-900 (1999) PMID:10026213
